Pathway figure: Schematic diagram of the flavonoid biosynthetic pathway in peach
Paper: Peach MYB7 activates transcription of the proanthocyanidin pathway gene encoding leucoanthocyanidin reductase, but not anthocyanidin reductase. Hui Zhou, et al. Front Plant Sci. 2015;6:908. PMC4620396, F1

Caption: Schematic diagram of the flavonoid biosynthetic pathway in peach. PAL, phenylalanine ammonia-lyase; C4H, cinnamate 4-hydroxylase; 4CL, 4-coumarate:CoA ligase; CHS, chalcone synthase; CHI, chalcone isomerase; F3H, flavanone 3-hydroxylase; F3′H, flavonoid 3′-hydroxylase; DFR, dihydroflavonol reductase; LODX, leucoanthocyanidin dioxygenase; UFGT, UDP glucose, flavonoid 3-O-glucosyltransferase.
